# Rex - Thermotogales

Organism: Thermotogales
Source: RegPrecise 3
Regulator type: Transcription factor
Regulation mode: repressor
Genomes: Thermotoga sp. RQ2 (32 genes); Thermotoga maritima MSB8 (39 genes); Thermotoga neapolitana DSM 4359 (32 genes); Fervidobacterium nodosum Rt17-B1 (18 genes); Thermotoga petrophila RKU-1 (40 genes); Thermosipho melanesiensis BI429 (19 genes); Petrotoga mobilis SJ95 (11 genes); Thermotoga lettingae TMO (23 genes); Thermosipho africanus TCF52B (16 genes); Thermotogales bacterium TBF 19.5.1 (12 genes); Thermotoga naphthophila RKU-10 (30 genes)
Most common sites: TaGTGAAAAaTaTaACgt, TAGTTAAAAAAATAACAA, TTGTGAAATTTTTGACGA, TTGAGATTTTTTTCACAA, GAGTAAAATATTTCACAA, TTGAGAAATTTATCACAA

Regulated gene orthologs, most conserved first:
- hycA (NAD-reducing Fe-hydrogenase, subunit HycA (EC 1.12.7.2)): 11 of 11 genomes (TRQ2_0933, TM0012, CTN_0686, Fnod_0995, Tpet_0911, Tmel_1172, Pmob_1151, Tlet_1522, THA_1559, Kole_0180, Tnap_0643)
- hycB (NAD-reducing Fe-hydrogenase, subunit HycB (EC 1.12.7.2)): 11 of 11 genomes (TRQ2_0934, TM0011, CTN_0687, Fnod_0994, Tpet_0912, Tmel_1171, Pmob_0725, Tlet_1521, THA_1558, Kole_0181, Tnap_0642)
- hycD (NAD-reducing Fe-hydrogenase, subunit HycD (EC 1.12.7.2)): 10 of 11 genomes (TRQ2_0747, TM0201, CTN_0485, Tpet_0723, Tmel_1601, Pmob_1149, Tlet_1350, THA_1808, Kole_0172, Tnap_0831)
- hycC (NAD-reducing Fe-hydrogenase, subunit HycC (EC 1.12.7.2)): 10 of 11 genomes (TRQ2_0935, TM0010, CTN_0688, Fnod_0993, Tpet_0913, Tmel_1170, Pmob_1150, Tlet_1520, Kole_0182, Tnap_0641)
- gap (NAD-dependent glyceraldehyde-3-phosphate dehydrogenase (EC 1.2.1.12)): 10 of 11 genomes (TM0688, CTN_1898, Fnod_0740, Tpet_0243, Tmel_1266, Pmob_1445, Tlet_0998, THA_1607, Kole_2020, Tnap_0484)
- pgk (Phosphoglycerate kinase (EC 2.7.2.3)): 10 of 11 genomes (TM0689, CTN_1897, Fnod_0739, Tpet_0242, Tmel_1265, Pmob_1444, Tlet_0997, THA_1606, Kole_2021, Tnap_0485)
- TM1420 (Fe-hydrogenase, thioredoxin subunit, 2Fe-2S cluster binding protein): 9 of 11 genomes (TRQ2_1314, TM1420, CTN_1072, Fnod_0319, Tpet_1372, Tmel_0495, Tlet_0957, THA_782, Tnap_1390)
- TM1421 (Fe-hydrogenase, 2Fe-2S iron-sulfur cluster binding protein): 9 of 11 genomes (TRQ2_1315, TM1421, CTN_1071, Fnod_0318, Tpet_1371, Tmel_0494, Tlet_0956, THA_783, Tnap_1389)
- hycF (NAD-reducing Fe-hydrogenase, subunit HycF (EC 1.12.7.2)): 9 of 11 genomes (TRQ2_0720, TM0228, CTN_0458, Fnod_0991, Tpet_0696, Tmel_1168, Tlet_1518, Kole_0184, Tnap_0858)
- TM1423 (predicted protein serine/threonine phosphatase): 8 of 11 genomes (TRQ2_1316, TM1423, CTN_1070, Fnod_0317, Tpet_1370, Tmel_0493, Tlet_0955, THA_784)
- hydC (Fe-hydrogenase, gamma subunit, FeS cluster containing): 8 of 11 genomes (TRQ2_1317, TM1424, CTN_1069, Fnod_0227, Tpet_1369, Tmel_0492, Tlet_0954, THA_785)
- hydB (Fe-hydrogenase, beta subunit, FeS cluster, FMN, NAD(P)H dehydrogenase activity): 8 of 11 genomes (TRQ2_1318, TM1425, CTN_1068, Fnod_0226, Tpet_1368, Tmel_0491, Tlet_0953, THA_786)
- hydA (Fe-hydrogenase, alpha subunit, FeS cluster, hydrogenase activity): 8 of 11 genomes (TRQ2_1319, TM1426, CTN_1067, Fnod_0225, Tpet_1367, Tmel_0490, Tlet_0952, THA_787)
- rex1 (Redox sensitive transcriptional regulator paralog, Rex family): 8 of 11 genomes (TRQ2_1320, TM1427, CTN_1066, Fnod_0224, Tpet_1366, Tmel_0489, Tlet_0951, THA_788)
- hycE (NAD-reducing Fe-hydrogenase, subunit HycE (EC 1.12.7.2)): 8 of 11 genomes (TRQ2_0721, CTN_0459, Fnod_0992, Tpet_0697, Tmel_1169, Tlet_1519, Kole_0183, Tnap_0857)
- tpi (Triosephosphate isomerase (EC 5.3.1.1)): 8 of 11 genomes (CTN_1896, Fnod_0738, Tpet_0241, Tmel_1264, Tlet_0996, THA_1605, Kole_2022, Tnap_0486)
- adhA (Alcohol dehydrogenase (EC 1.1.1.1), Fe-dependent): 7 of 11 genomes (TRQ2_0578, Fnod_1174, Tpet_0563, Tmel_0139, THA_374, Kole_0742, Tnap_0992)
- dnaX (DNA polymerase III subunits gamma and tau): 7 of 11 genomes (TRQ2_0243, TM0686, CTN_1900, Tpet_0245, Tlet_1000, Kole_2018, Tnap_0482)
- TM0179 (hypothetical protein): 7 of 11 genomes (TRQ2_0769, TM0179, CTN_0508, Fnod_0241, Tpet_0745, THA_713, Tnap_0810)
- TM0983 (conserved hypothetical protein, SirA family): 6 of 11 genomes (TRQ2_1812, TM0983, CTN_1595, Tpet_1758, Tlet_1312, Tnap_1770)
- noxE (NADH oxidase (EC 1.6.99.3)): 6 of 11 genomes (TRQ2_0544, TM0379, CTN_0317, Tpet_0530, Tmel_1229, Tnap_0182)
- TM0687 (conserved probable DNA binding protein, similar to YbaB family): 6 of 11 genomes (TM0687, CTN_1899, Tpet_0244, Tlet_0999, Kole_2019, Tnap_0483)
- sat (Serine aminotransferase (EC 2.6.5.1)): 5 of 11 genomes (TRQ2_1429, TM1400, CTN_1191, Tpet_1383, Tnap_1403)
- hpr (Hydroxypyruvate reductase (EC 1.1.1.81)): 5 of 11 genomes (TRQ2_1428, TM1401, CTN_1190, Tpet_1382, Tnap_1402)
- cas6 (CRISPR/Cas system-associated RAMP superfamily protein Cas6): 5 of 11 genomes (TRQ2_1007, TM1814, CTN_0700, Tpet_1099, Tnap_1013)
- csx1 (CRISPR/Cas system-associated protein Csx1): 5 of 11 genomes (TRQ2_1008, TM1812, CTN_0701, Tpet_1098, Tnap_1014)
- cas10 (CRISPR/Cas system-associated protein Cas10): 5 of 11 genomes (TRQ2_1009, TM1811, CTN_0702, Tpet_1097, Tnap_1015)
- TM0009 (rubrerythrin): 5 of 11 genomes (TRQ2_0936, TM0009, CTN_0689, Tpet_0914, Tnap_0640)
- gldA (Glycerol dehydrogenase (EC 1.1.1.6)): 4 of 11 genomes (TRQ2_0522, TM0423, CTN_0247, Tpet_0498)
- TM1586 (Putative oxidoreductase, COG0778): 4 of 11 genomes (TRQ2_1249, TM1586, Tpet_1206, Tnap_1222)
- gckA (D-glycerate 2-kinase (EC 2.7.1.-), GK-II family): 4 of 11 genomes (TRQ2_1248, TM1585, Tpet_1207, Tnap_1223)
- csm2 (CRISPR/Cas system-associated protein Csm2): 4 of 11 genomes (TRQ2_1010, TM1810, Tpet_1096, Tnap_1016)
- csm3 (CRISPR/Cas system-associated RAMP superfamily protein Csm3): 4 of 11 genomes (TRQ2_1011, TM1809, Tpet_1095, Tnap_1017)
- csm4 (CRISPR/Cas system-associated RAMP superfamily protein Csm4): 4 of 11 genomes (TRQ2_1012, TM1808, Tpet_1094, Tnap_1018)
- csm5 (CRISPR/Cas system-associated RAMP superfamily protein Csm5): 4 of 11 genomes (TRQ2_1013, TM1807, Tpet_1093, Tnap_1019)
- TM1806 (hypothetical protein): 4 of 11 genomes (TRQ2_1014, TM1806, Tpet_1092, Tnap_1020)
- TM0982 (protein of unknown function DUF395 YeeE/YedE): 4 of 11 genomes (TM0982, CTN_1596, Tpet_1759, Tlet_1313)
- TM0981 (DsrE family protein): 4 of 11 genomes (TM0981, CTN_1597, Tpet_1760, Tlet_1314)
- TM0980 (uncharacterized protein involved in the oxidation of intracellular sulfur-like protein): 4 of 11 genomes (TM0980, CTN_1598, Tpet_1761, Tlet_1315)
- TM0979 (DsrH family protein): 4 of 11 genomes (TM0979, CTN_1599, Tpet_1762, Tlet_1316)
- noxE2 (NADH oxidase (EC 1.6.99.3)): 3 of 11 genomes (Fnod_0587, Tmel_0141, THA_982)

Biological process: Energy metabolism
Effector: NADH
Regulator family: Rex
